MNXR171547: reaction in the MetaNetX namespace

Reaction: a 1-acyl-sn-glycero-3-phosphoethanolamine (MNXM1107784) = ethanolamine (MNXM218) + a 1-acyl-sn-glycero-2,3-cyclic phosphate (MNXM32700)
Not balanced or not checked.
Compounds:
- a 1-acyl-sn-glycero-3-phosphoethanolamine (MNXM1107784; chebi:64381), C6H13NO7P*, charge 0, SMILES [*]C(=O)OC[C@@H](O)COP(=O)([O-])OCC[NH3+]
- ethanolamine (MNXM218; chebi:57603), C2H8NO, charge 1, SMILES [NH3+]CCO
- a 1-acyl-sn-glycero-2,3-cyclic phosphate (MNXM32700; chebi:143947), C4H5O6P*, charge -1, SMILES [*]C(=O)OC[C@@H]1COP(=O)([O-])O1

The same reaction in each source database:
- Rhea 60704: a 1-acyl-sn-glycero-3-phosphoethanolamine = a 1-acyl-sn-glycero-2,3-cyclic phosphate + ethanolamine
